Text mining of the figure suggests these Homo sapiens genes: XPC, XPA, ERCC1

Caption: Nucleotide excision repair (NER) pathway. Transcription coupled repair (TCR) removes DNA damage from actively transcribed genes and global genome repair (GGR) from the rest of the genome []. TCR starts when RNA polymerase stops at the damaged DNA, which acts as a signal for CSA and CSB binding. In GGR, the XPE protein and the XPC-HR23B complex recognize the DNA damage. Upon initial recognition of the DNA lesion, both pathways converge. The XP-B and XP-D DNA helicases unwind the region surrounding the damaged site, along with the XP-A, XP-G, and replication protein A (RPA) []. The XPF-ERCC1 nuclease complex and XP-G endonuclease excise the damaged DNA. The resulting gap is replaced by de novo DNA synthesis.
Paper: Xeroderma Pigmentosum with Severe Neurological Manifestations/De Sanctis–Cacchione Syndrome and a Novel XPC Mutation. Esteban Uribe-Bojanini, et al. Case Rep Med. 2017;2017:7162737. PMC5309409, F1
Pathway figure: Nucleotide excision repair (NER) pathway
